Formation of the PGN:PGRP-LC/LE receptor 'signalling complex'

Organism: Drosophila melanogaster
Source: Reactome R-DME-209438

Spatzle (SPZ) dimer binding leads to Toll (TL) receptor homodimerisation and activation.
Evidence (PubMed): 15199954

Parent pathway: Imd pathway
Contains the pathways:
- Peptidoglycans (PGN) bind to a peptidoglycan recognition protein receptor, PGRP-LC/LE (followed by: Peptidoglycan bound PGRP-LC/LE oligomerises)
- Peptidoglycan bound PGRP-LC/LE oligomerises (followed by: Assembly of the PGN:PGRP-LC/LE receptor 'signalling complex')
- Assembly of the PGN:PGRP-LC/LE receptor 'signalling complex' (followed by: REL binds to DREDD in the PGN:PGRP-LC/LE receptor 'signalling complex')
- REL binds to DREDD in the PGN:PGRP-LC/LE receptor 'signalling complex'

Genes (sub-pathways included) (6): Dredd, Fadd, PGRP-LC, PGRP-LE, Rel, imd